Reaction: [pyruvate, water dikinase] + diphosphate = [pyruvate, water dikinase]-phosphate + phosphate
Not balanced or not checked.
Compounds:
- [pyruvate, water dikinase] (MNXM1090310; rheaG:11425)
- diphosphate (MNXM11; chebi:33019), HO7P2, charge -3, SMILES [H]OP(=O)([O-])OP(=O)([O-])[O-]
- [pyruvate, water dikinase]-phosphate (MNXM1090311; rheaG:11426)
- phosphate (MNXM9; chebi:43474), HO4P, charge -2, SMILES [H]OP(=O)([O-])[O-]

The same reaction in each source database:
- Rhea: [pyruvate, water dikinase]-phosphate + phosphate + H(+) = [pyruvate, water dikinase] + diphosphate

Names: ([Pyruvate, water dikinase] phosphate) phosphotransferase
EC numbers: 2.7.4.28 (([Pyruvate, water dikinase] phosphate) phosphotransferase)
Source identifiers: Rhea 48580
MetaNetX MNXR169242
